iEC1368_DH5a: Aminosugar metabolism
Organism: Escherichia coli DH5[alpha]
1 reaction and 1 gene.
The model file names no subsystems; reactions are grouped by the subsystem or pathway that their identifiers have in BiGG, VMH, KEGG or MetaCyc, so a group may be only a fragment of its pathway.

- UDP-N-acetyl-D-glucosamine => UDP-N-acetyl-D-galactosamine in the cytosol. UDP-N-acetylglucosamine 4-epimerase (EC 5.1.3.7, 5.1.3.2), encoded by GalE. KEGG R00418; MetaNetX MNXR105027.